Caption: The cobalamin biosynthetic pathway in microorganisms. (A) 5-aminolevulinic acid (ALA) synthesis is divided into C4 and C5 pathways according to different sources. The intermediate product, uroporphyrinogen III (Uro III) branches to produce porphyrins, such as chlorophyll and heme. Differences between aerobic and anaerobic pathways are primarily characterized by the insertion time of Co2+ and oxygen. The red dotted box showed the aerobic biosynthetic pathway and the blue dotted box showed the anaerobic biosynthetic pathway.
Paper: Enhanced cobalamin biosynthesis in Ensifer adhaerens by regulation of key genes with gradient promoters. Sha Xu, et al. Synth Syst Biotechnol. 2022 Sep;7(3):941-948. PMC9157374, F1
Pathway figure: Enhanced cobalamin biosynthesis in Ensifer adhaerens by regulation of key genes with gradient promoters
